pseudohypericin
Homo sapiens, Comparative Toxicogenomics Database, MeSH C056602

Pseudohypericin results in decreased activity of protein:
- CYP1A1 (PMID 14633740)

Interactions in context:
- pseudohypericin inhibits the reaction [CYP1A1 protein affects the metabolism of benzo(a)pyrene 7,8-dihydrodiol] (PMID 14633740)
